Organism: Homo sapiens
Source: HGNC, mainclass

Members (8):
- ACP1, ACP2, ACP3, ACP4, ACP5, ACP6, ACP7, PXYLP1

Category: Acid phosphatases